Regulon: HutC regulon
Species: Rhodospirillum centenum SW
Database: RegPrecise 3
Biological process: Histidine utilization
Effector: cis-Urocanic acid
Regulator family: GntR/Others
Regulator locus tag: RC1_3233
Regulog: HutC - Rhodospirillales
Regulator type: Transcription factor
Regulation mode: repressor
Size: 5 genes in 2 operons
Method: comparative genomics reconstruction; positions are relative to the first gene's start codon

Regulated operons:
Operon hutI
  Site: TGGCTGTCTATACAGGTT at -68 (score 5.2)
  hutI (RC1_3234): Imidazolonepropionase (EC 3.5.2.7)
Operon hutF-hutU-hutG-hutH
  Site: AACCTGTATAGACAGCCA at -96 (score 5.1)
  hutF (RC1_3235): Formiminoglutamic iminohydrolase (EC 3.5.3.13)
  hutU (RC1_3236): Urocanate hydratase (EC 4.2.1.49)
  hutG (RC1_3237): N-formylglutamate deformylase (EC 3.5.1.68)
  hutH (RC1_3238): Histidine ammonia-lyase (EC 4.3.1.3)
